Organism: Bacillus cereus (strain ATCC 10987 / NRS 248)

Sub-pathway: 1,4-dihydroxy-2-naphthoate from chorismate
Step 2 of 7: 2-succinyl-5-enolpyruvyl-6-hydroxy-3-cyclohexene-1-carboxylate synthase, gene menD (BCE_5015), UniProt Q72YK6, EC 2.2.1.9
  isochorismate + 2-oxoglutarate + H(+) = 5-enolpyruvoyl-6-hydroxy-2-succinyl-cyclohex-3-ene-1-carboxylate + CO2 [RHEA:25593]
  Cofactors: Mg(2+), Mn(2+), thiamine diphosphate
  Function: Catalyzes the thiamine diphosphate-dependent decarboxylation of 2-oxoglutarate and the subsequent addition of the resulting succinic semialdehyde-thiamine pyrophosphate anion to isochorismate to yield 2-succinyl-5-enolpyruvyl-6-hydroxy-3-cyclohexene-1-carboxylate (SEPHCHC).
  Evidence for the pathway: by sequence model
Step 5 of 7: 2-succinylbenzoate--CoA ligase, gene menE (BCE_5012), UniProt Q72YK9, EC 6.2.1.26
  2-succinylbenzoate + ATP + CoA = 2-succinylbenzoyl-CoA + AMP + diphosphate [RHEA:17009]
  Evidence for the pathway: by sequence model

Pathway: 1,4-dihydroxy-2-naphthoate biosynthesis (quinol/quinone metabolism) in Bacillus cereus (strain ATCC 10987 / NRS 248).
